# F-type H+-transporting ATPase subunit h
KEGG ortholog K02141
Symbol: ATPeFH, ATP14

[Pathways]
* Oxidative phosphorylation (map00190)
* Metabolic pathways (map01100)

[Modules]
* F-type ATPase, eukaryotes (M00158)

[Genes in model organisms]
* Saccharomyces cerevisiae (budding yeast): ATP14
* Schizosaccharomyces pombe (fission yeast): atp14

[Cross-references]
* TC: 3.A.2.1
